MRFAP1L1: innate immunity interactions
Curated in InnateDB. Organism: Homo sapiens.

- MRFAP1L1 interacts with BYSL (physical association). two hybrid, PMID 21516116; two hybrid, PMID 25416956